(R)-pantothenate biosynthesis in Shewanella sediminis (strain HAW-EB3)

Class: Cofactor biosynthesis

Sub-pathway: (R)-pantoate from 3-methyl-2-oxobutanoate
Step 1 of 2: 3-methyl-2-oxobutanoate hydroxymethyltransferase, gene panB (Ssed_3903), UniProt A8G084, EC 2.1.2.11
  (6R)-5,10-methylene-5,6,7,8-tetrahydrofolate + 3-methyl-2-oxobutanoate + H2O = 2-dehydropantoate + (6S)-5,6,7,8-tetrahydrofolate [RHEA:11824]
  Cofactors: Mg(2+)
  Location: Cytoplasm
  Evidence for the pathway: by sequence model

Sub-pathway: (R)-pantothenate from (R)-pantoate and beta-alanine
Step 1 of 1: Pantothenate synthetase, gene panC (Ssed_3904), UniProt A8G085, EC 6.3.2.1
  (R)-pantoate + beta-alanine + ATP = (R)-pantothenate + AMP + diphosphate + H(+) [RHEA:10912]
  Location: Cytoplasm
  Evidence for the pathway: by sequence model
